hp26695 (BioModels MODEL2404260001): Folate biosynthesis
Organism: an unnamed organism
14 reactions and 9 genes.
The model assigns no subsystems; reactions are grouped by the KEGG pathway of their KEGG reaction, so a group may be only a fragment of its pathway.

reaction | equation | compartment | EC | gene rule | PMID
DNTPPA: Dihydroneopterin triphosphate pyrophosphatase | 2-Amino-4-hydroxy-6-(erythro-1,2,3-trihydroxypropyl)dihydropteridine triphosphate + H2O -> Dihydroneopterin monophosphate + Diphosphate | cytosol | 3.6.1.67 | - | -
DNMPPA: Dihydroneopterin monophosphate dephosphorylase | Dihydroneopterin monophosphate + H2O -> Dihydroneopterin + Phosphate + H+ | cytosol | 3.6.1, 3.6.1.- | - | -
DHNPA: Dihydroneopterin aldolase | Dihydroneopterin -> 2 Amino 4 hydroxy 6 hydroxymethyl 7 8 dihydropteridine + Glycolaldehyde | cytosol | 4.1.2.25 | HP1510 | -
CPMPS: Cyclic pyranopterin monophosphate synthase | GTP C10H12N5O14P3 + H2O -> Cyclic pyranopterin monophosphate + Diphosphate + H+ | cytosol | 4.1.99.18 | moaC | -
CPH4S: 6-carboxy-5,6,7,8-tetrahydropterin synthase | 2-Amino-4-hydroxy-6-(erythro-1,2,3-trihydroxypropyl)dihydropteridine triphosphate + H2O -> Acetaldehyde + 6-carboxy-5,6,7,8-tetrahydropterin + H+ + Inorganic triphosphate | cytosol | 4.1.2.50 | queD | -
CDGS: 7-deaza-7-carboxyguanine synthase | 6-carboxy-5,6,7,8-tetrahydropterin + H+ -> 7-deaza-7-carboxyguanine + Ammonium | cytosol | 4.3.99.3 | queE | -
CCGS: 7-cyano-7-carbaguanine synthase | 7-deaza-7-carboxyguanine + ATP C10H12N5O13P3 + Ammonium <-> 7-cyano-7-carbaguanine + ADP C10H12N5O10P2 + H+ + H2O + Phosphate | cytosol | 6.3.4.20 | queC | -
CDGR: 7-cyano-7-deazaguanine reductase | 4 H+ + 7-cyano-7-carbaguanine + NADPH -> 7-aminomethyl-7-deazaguanine + NADP+ | cytosol | 1.7.1.13 | queF | -
PTHPS: 6-pyruvoyltetrahydropterin synthase | 2-Amino-4-hydroxy-6-(erythro-1,2,3-trihydroxypropyl)dihydropteridine triphosphate -> 6-Pyruvoyl-5,6,7,8-tetrahydropterin + Inorganic triphosphate | cytosol | 4.2.3.12 | queD | -
ADCS: 4-amino-4-deoxychorismate synthase | Chorismate + L-Glutamine -> 4-amino-4-deoxychorismate + L-Glutamate | cytosol | 2.6.1.85 | - | -
ADCL: 4-aminobenzoate synthase | 4-amino-4-deoxychorismate -> 4-Aminobenzoate + H+ + Pyruvate | cytosol | 4.1.3.38 | mltG | -
FOLD3: Dihydropteroate synthase | 2 Amino 4 hydroxy 6 hydroxymethyl 7 8 dihydropteridine diphosphate + 4-Aminobenzoate -> Dihydropteroate + Diphosphate | cytosol | 2.5.1.15 | HP1232 | -
DHFS: Dihydrofolate synthase | Dihydropteroate + L-Glutamate + ATP C10H12N5O13P3 -> ADP C10H12N5O10P2 + 7,8-Dihydrofolate + H+ + Phosphate | cytosol | 6.3.2.12, 6.3.2.17 | HP1545 | -
DHFR: Dihydrofolate reductase | 7,8-Dihydrofolate + H+ + NADPH -> 5,6,7,8-Tetrahydrofolate + NADP+ | cytosol | 1.5.1.3 | - | -

Genes: mltG, HP1545, HP1510, HP1232, moaC, queC, queE, queF, queD